Reactions of EC class 3.2.2 outside named pathways (BKMS-react)

- purine nucleosidase (EC 3.2.2.1); inosinate nucleosidase (EC 3.2.2.12): IMP + H2O = D-ribose 5-phosphate + hypoxanthine
   note: natural substrates
   ids: KEGG R01128; MetaCyc INOSINATE-NUCLEOSIDASE-RXN; BRENDA BR16039
- 1-methyladenosine nucleosidase (EC 3.2.2.13): 1-methyladenosine + H2O = 1-methyladenine + D-ribose
   note: natural substrates
   ids: KEGG R03885; MetaCyc 1-METHYLADENOSINE-NUCLEOSIDASE-RXN; BRENDA BR16040
- [protein ADP-ribosylarginine] hydrolase (EC 3.2.2.19): Nomega-(ADP-D-ribosyl)-L-arginine + H2O = ADP-D-ribose + L-arginine
   note: natural substrates
   ids: KEGG R01886; MetaCyc RXN-8732; BRENDA BR16041
- ribosylpyrimidine nucleosidase (EC 3.2.2.8): a pyrimidine nucleoside + H2O = D-ribose + a pyrimidine base
   note: general reaction; natural substrates, nucleotide, protein
   ids: KEGG R02172; MetaCyc RIBOSYLPYRIMIDINE-NUCLEOSIDASE-RXN; BRENDA BR16045,BS369792
- beta-aspartyl-N-acetylglucosaminidase (EC 3.2.2.11): 1-beta-aspartyl-N-acetyl-D-glucosaminylamine + H2O = L-asparagine + N-acetyl-D-glucosamine
   note: natural substrates
   ids: KEGG R01266; MetaCyc 3.2.2.11-RXN; SABIO-RK 1483; BRENDA BR19225
- purine nucleosidase (EC 3.2.2.1); inosine nucleosidase (EC 3.2.2.2); adenosine nucleosidase (EC 3.2.2.7); ribosylpyrimidine nucleosidase (EC 3.2.2.8): a purine nucleoside + H2O = D-ribose + a purine base
   note: general reaction; natural substrates, nucleotide, protein
   ids: KEGG R02341; MetaCyc PURINE-NUCLEOSIDASE-RXN; BRENDA BR32611
- ADP-ribosyl-[dinitrogen reductase] hydrolase (EC 3.2.2.24): ADP-D-ribosyl-[dinitrogen reductase] + H2O <=> [Dinitrogen reductase] + ADP-ribose
   note: natural substrates, generic, protein
   ids: KEGG R03446; MetaCyc 3.2.2.24-RXN; BRENDA BR48208
- [protein ADP-ribosylarginine] hydrolase (EC 3.2.2.19); [protein ADP-ribosylaspartate] hydrolase (EC 3.2.2.B6): protein-Nomega-(ADP-D-ribosyl)-L-arginine + H2O = ADP-D-ribose + protein-L-arginine
   note: natural substrates, protein
   ids: KEGG R07626; MetaCyc ADP-RIBOSYLARGININE-HYDROLASE-RXN; BRENDA BR50557
-  NAD+ glycohydrolase (EC 3.2.2.5); ADP-ribosyl cyclase/cyclic ADP-ribose hydrolase (EC 3.2.2.6): NAD+ = cyclic ADP-ribose + nicotinamide
   note: natural substrates
   ids: MetaCyc RXN-13872; SABIO-RK 9728; BRENDA BR50830,BS94813
-  NAD+ glycohydrolase (EC 3.2.2.5); ADP-ribosyl cyclase/cyclic ADP-ribose hydrolase (EC 3.2.2.6): cyclic ADP-ribose + H2O = ADP-D-ribose
   note: natural substrates
   ids: MetaCyc RXN-13873; SABIO-RK 7315; BRENDA BR50831
-  (EC 3.2.2); purine nucleosidase (EC 3.2.2.1): 5'-GMP + H2O = guanine + D-ribose 5-phosphate
   note: natural substrates
   ids: MetaCyc RXN0-7352; BRENDA BS214513
- [protein ADP-ribosylarginine] hydrolase (EC 3.2.2.19): 2'-O-acetyl-ADP-ribose + H2O = ADP-ribose + acetate
   note: natural substrates
   ids: MetaCyc RXN0-7013; BRENDA BS392907,BS446321
- adenosine nucleosidase (EC 3.2.2.7);  (EC 3.2.2.M2): 2'-deoxyadenosine + H2O = 6-aminopurine + 2-deoxy-D-ribose
   note: natural substrates
   ids: MetaCyc RXN-20660; BRENDA BS446603
- adenosine nucleosidase (EC 3.2.2.7);  (EC 3.2.2.M2): 2'-deoxyguanosine + H2O = guanine + 2-deoxy-D-ribose
   note: natural substrates
   ids: MetaCyc RXN-20659; BRENDA BS446605
- adenosine nucleosidase (EC 3.2.2.7);  (EC 3.2.2.M2): 2'-deoxyinosine + H2O = hypoxanthine + 2-deoxy-D-ribose
   note: natural substrates
   ids: MetaCyc RXN-20657; BRENDA BS446606
- pyrimidine-5'-nucleotide nucleosidase (EC 3.2.2.10): a pyrimidine 5'-nucleotide + H2O = D-ribose 5-phosphate + a pyrimidine base
   note: natural substrates, nucleotide
   ids: KEGG R02171; BRENDA BR16038
- uridine nucleosidase (EC 3.2.2.3): nicotinic acid riboside + H2O = nicotinic acid + D-ribose
   note: natural substrates, nucleotide
   ids: BRENDA BS406115
- pyrimidine-5'-nucleotide nucleosidase (EC 3.2.2.10): 5'-UMP + H2O = uracil + ribose 5-phosphate
   note: natural substrates
   ids: BRENDA BS94786
- pyrimidine-5'-nucleotide nucleosidase (EC 3.2.2.10): dTMP + H2O <=> Thymine + 2-Deoxy-D-ribose 1-phosphate
   note: natural substrates
   ids: 
- pyrimidine-5'-nucleotide nucleosidase (EC 3.2.2.10): pyrimidine ribonucleotide + H2O = D-ribose 5-phosphate + pyrimidine base
   note: natural substrates, nucleotide, protein
   ids: MetaCyc 3.2.2.10-RXN
- DNA-deoxyinosine glycosylase (EC 3.2.2.15): hypoxanthine in DNA + H2O = apurinic site within DNA + hypoxanthine
   note: natural substrates, nucleotide
   ids: MetaCyc 3.2.2.15-RXN
- deoxyribodipyrimidine endonucleosidase (EC 3.2.2.17): cyclobutane dimer of non-adjacent thymidines in DNA + H2O = 4a,4b-dimethylhexahydro-1,3,6,8-tetraazabiphenylene-2,4,5,7-tetrone + apyrimidinic site in DNA
   note: natural substrates, nucleotide
   ids: MetaCyc 3.2.2.17-RXN
- DNA-3-methyladenine glycosylase II (EC 3.2.2.21): alkylated DNA + H2O = DNA containing an apurinic/apyrimidinic site + alkylated nucleobase
   note: natural substrates, generic, nucleotide, protein
   ids: MetaCyc 3.2.2.21-RXN
- rRNA N-glycosylase (EC 3.2.2.22): 28S rRNA + H2O = 28S rRNA fragments
   note: natural substrates, generic, nucleotide, protein
   ids: MetaCyc 3.2.2.22-RXN
- DNA-formamidopyrimidine glycosylase (EC 3.2.2.23): ring-opened 7-methylguanine in DNA + H2O = 2,6-diamino-4-hydroxy-5-(N-methyl)formamidopyrimidine + 5'-phospho-[DNA] + [DNA]-nucleotide-3'-phosphate + 4-oxo-2-pentenal + H+
   note: natural substrates, nucleotide
   ids: MetaCyc 3.2.2.23-RXN
- double-stranded uracil-DNA glycosylase (EC 3.2.2.28): DNA containing a mismatch + H2O = apyrimidinic site in DNA + uracil
   note: natural substrates, generic, nucleotide
   ids: MetaCyc RXN-11048
- thymine-DNA glycosylase (EC 3.2.2.29): DNA containing a mismatch + H2O = apyrimidinic site in DNA + thymine
   note: natural substrates, generic, nucleotide
   ids: MetaCyc RXN-11049
-  (EC 3.2.2): adenine4324 in 28S rRNA + H2O = 28S rRNA containing an apurinic site + adenine
   note: natural substrates, generic, nucleotide
   ids: MetaCyc RXN-15660
- DNA-formamidopyrimidine glycosylase (EC 3.2.2.23): 7,8-dihydro-8-oxoguanine in DNA + H2O = 7,8-dihydro-8-oxoguanine + 5'-phospho-[DNA] + [DNA]-nucleotide-3'-phosphate + 4-oxo-2-pentenal + H+
   note: natural substrates, nucleotide
   ids: MetaCyc RXN-18435
- deoxyribodipyrimidine endonucleosidase (EC 3.2.2.17): dimer of non-adjacent 2'-deoxycytidine and thymidine in DNA + H2O = 5-amino-4a-methyl-1,2,3,4,4a,4b,7,8,8a,8b-decahydro-1,3,6,8-tetraazabiphenylene-2,4,7-trione + apyrimidinic site in DNA
   note: natural substrates, nucleotide
   ids: MetaCyc RXN-19027
- deoxyribodipyrimidine endonucleosidase (EC 3.2.2.17): dimer of non-adjacent 2'-deoxycytidines in DNA + H2O = 4,5-diamino-1,2,4a,4b,7,8,8a,8b-octahydro-1,3,6,8-tetraazabiphenylene-2,7-dione + apyrimidinic site in DNA
   note: natural substrates, nucleotide
   ids: MetaCyc RXN-19028
-  (EC 3.2.2): thymine glycol in DNA + H2O = [DNA]-3'-alpha,beta-unsaturated aldehyde + 5'-phospho-[DNA] + thymine glycol + H+
   note: natural substrates, nucleotide
   ids: MetaCyc RXN-20478
-  (EC 3.2.2.M2): purine 2'-deoxyribonucleoside + H2O = purine base + 2-deoxy-D-ribose
   note: natural substrates, nucleotide, protein
   ids: MetaCyc RXN-20658
-  (EC 3.2.2): uracil in DNA (I) + H2O = [DNA]-3'-alpha,beta-unsaturated aldehyde + 5'-phospho-[DNA] + uracil + H+
   note: natural substrates, nucleotide
   ids: MetaCyc RXN-21261
- DNA-formamidopyrimidine glycosylase (EC 3.2.2.23): purine base lesion in DNA + H2O = [DNA]-nucleotide-3'-phosphate + 5'-phospho-[DNA] + 4-oxo-2-pentenal + modified nucleobase
   note: Excision of the nucleobase lesion is a two-step process and involves formation of an enzyme-substrate Schiff base intermediate; subsequent DNA strand nicking occurs via a β,δ-elimination leaving a 3'-terminal phosphate and a 5'-terminal phosphate. This reaction is catalysed by the Fpg (MutM) family of bifunctional DNA glycosylases.; natural substrates, nucleotide, protein
   ids: MetaCyc RXN-21266
-  (EC 3.2.2): N7-methylguanine in DNA + H2O = DNA containing an apurinic/apyrimidinic site + N7-methylguanine + H+
   note: natural substrates, generic, nucleotide
   ids: MetaCyc RXN-21728
- thymine-DNA glycosylase (EC 3.2.2.29): 5-carboxycytosine in DNA + H2O = apyrimidinic site in DNA + 5-carboxycytosine
   note: natural substrates, nucleotide
   ids: MetaCyc RXN-23271
- thymine-DNA glycosylase (EC 3.2.2.29): 5-formylcytosine in DNA + H2O = apyrimidinic site in DNA + 5-formylcytosine
   note: natural substrates, nucleotide
   ids: MetaCyc RXN-23272
- double-stranded uracil-DNA glycosylase (EC 3.2.2.28): DNA containing a base with lesion + H2O = DNA containing an apurinic/apyrimidinic site + modified nucleobase
   note: natural substrates, generic, nucleotide, protein
   ids: MetaCyc RXN0-1922
- uracil-DNA glycosylase (EC 3.2.2.27): uracil in DNA + H2O = DNA containing an apurinic/apyrimidinic site + uracil
   note: natural substrates, generic, nucleotide
   ids: MetaCyc RXN0-2584
-  (EC 3.2.2): pyrimidine base lesion in DNA + H2O = [DNA]-3'-alpha,beta-unsaturated aldehyde + 5'-phospho-[DNA] + modified nucleobase + H+
   note: Excision of the nucleobase lesion is a two-step process and involves formation of an enzyme-substrate Schiff base intermediate; subsequent DNA strand nicking occurs via a β-elimination leaving a 3'-terminal α,β-unsaturated aldehyde and a 5'-terminal phosphate. This reaction is catalysed by the Nth (HhH) family of bifunctional DNA glycosylases.; natural substrates, nucleotide, protein
   ids: MetaCyc RXN0-2601
- adenine glycosylase (EC 3.2.2.31): DNA with adenine:7,8-dihydro-8-oxoguanine mismatch + H2O = DNA containing an apurinic/apyrimidinic site + adenine
   note: natural substrates, generic, nucleotide
   ids: MetaCyc RXN0-2661
- DNA-3-methyladenine glycosylase I (EC 3.2.2.20): N3-methyladenine in DNA + H2O = DNA containing an apurinic/apyrimidinic site + 3-methyladenine
   note: natural substrates, generic, nucleotide
   ids: MetaCyc RXN0-5189
-  (EC 3.2.2): mechlorethamine derived interstrand DNA crosslink + H2O = DNA containing AP sites on opposing strands + mechlorethamine derived bis-guanyl compound
   note: natural substrates, generic, nucleotide
   ids: MetaCyc RXN0-7366
- DNA-3-methyladenine glycosylase II (EC 3.2.2.21): alkylated DNA + H2O = 7-methyladenine + 7-methylguanine + 3-methyladenine + 3-methylguanine + purine + 6-chloropurine + xanthine + DNA
   note: natural substrates, nucleotide
   ids: BRENDA BS430869
- DNA-3-methyladenine glycosylase II (EC 3.2.2.21): alkylated DNA + H2O = 3-methyladenine + 7-methylguanine + O2-methylthymine + O2-methylcytosine + DNA
   note: natural substrates, nucleotide
   ids: BRENDA BS361299
- DNA-3-methyladenine glycosylase II (EC 3.2.2.21): alkylated DNA + H2O = 3-methyladenine + 7-methylguanine + DNA
   note: natural substrates, nucleotide
   ids: BRENDA BS404265
- ADP-ribosyl-[dinitrogen reductase] hydrolase (EC 3.2.2.24): ADP-D-ribosyl-[dinitrogen reductase] component of nitrogenase complex = ADPribose + [dinitrogen reductase] component of nitrogenase complex
   note: natural substrates
   ids: BRENDA BS361322
- DNA-formamidopyrimidine glycosylase (EC 3.2.2.23): DNA containing ring-opened N7-methylguanine + H2O = 2,6-diamino-4-hydroxy-5-(N-methyl)formamidopyrimidine + DNA
   note: natural substrates, nucleotide
   ids: BRENDA BS370597
- DNA-formamidopyrimidine glycosylase (EC 3.2.2.23): DNA containing ring-opened N7-methylguanine + H2O = deguanylated DNA + 2,6-diamino-4-hydroxy-5-(N-methyl)formamidopyrimidine
   note: natural substrates, nucleotide
   ids: BRENDA BR48207
- DNA-deoxyinosine glycosylase (EC 3.2.2.15): hypoxanthine-containing DNA + H2O = hypoxanthine + DNA
   note: natural substrates, nucleotide
   ids: BRENDA BS370986
- DNA-deoxyinosine glycosylase (EC 3.2.2.15): hypoxanthine-containing DNA + H2O = hypoxanthine + DNA containing an abasic site
   note: natural substrates, nucleotide
   ids: BRENDA BR19227
- uracil-DNA glycosylase (EC 3.2.2.27); double-stranded uracil-DNA glycosylase (EC 3.2.2.28); thymine-DNA glycosylase (EC 3.2.2.29): uracil-mismatched double-stranded DNA + H2O = uracil + double-stranded DNA with abasic site
   note: natural substrates, generic, nucleotide
   ids: BRENDA BS399115
- DNA-formamidopyrimidine glycosylase (EC 3.2.2.23): 8-oxo-7,8-dihydroguanine:Cyt oligodeoxynucleotide + H2O = 8-oxo-7,8-dihydroguanine + Cyt oligodeoxynucleotide
   note: natural substrates, generic, nucleotide
   ids: BRENDA BS410696
- uracil-DNA glycosylase (EC 3.2.2.27): uracil-mismatched single-stranded DNA + H2O = uracil + single-stranded DNA with abasic site
   note: natural substrates, generic, nucleotide
   ids: BRENDA BS399116
- DNA-formamidopyrimidine glycosylase (EC 3.2.2.23): DNA containing 8-hydroxyguanine residues + H2O = 8-hydroxyguanine + DNA
   note: natural substrates, generic, nucleotide
   ids: BRENDA BS361312
- uracil-DNA glycosylase (EC 3.2.2.27): 5-hydroxymethyl-uracil-mismatched single-stranded DNA + H2O = 5-hydroxymethyl-uracil + single-stranded DNA with abasic site
   note: natural substrates, generic, nucleotide
   ids: BRENDA BS398689
- uracil-DNA glycosylase (EC 3.2.2.27); double-stranded uracil-DNA glycosylase (EC 3.2.2.28); thymine-DNA glycosylase (EC 3.2.2.29): 3,N4-ethenocytosine-mismatched double-stranded DNA + H2O = 3,N4-ethenocytosine + double-stranded DNA with abasic site
   note: natural substrates, generic, nucleotide
   ids: BRENDA BS398663
- uracil-DNA glycosylase (EC 3.2.2.27): uracil-containing single-stranded DNA + H2O = uracil + single-stranded DNA with abasic site
   note: natural substrates, generic, nucleotide
   ids: BRENDA BS424342
- rRNA N-glycosylase (EC 3.2.2.22): 28S rRNA + H2O = apurinic 28S rRNA + adenine
   note: natural substrates, generic, nucleotide
   ids: BRENDA BS415559
- uracil-DNA glycosylase (EC 3.2.2.27); thymine-DNA glycosylase (EC 3.2.2.29): thymine-mismatched double-stranded DNA + H2O = thymine + double-stranded DNA with abasic site
   note: natural substrates, generic, nucleotide
   ids: BRENDA BS399037
- DNA-formamidopyrimidine glycosylase (EC 3.2.2.23): 5,6-dihydrouracil-DNA + H2O = 5,6-dihydrouracil + DNA
   note: natural substrates, generic, nucleotide
   ids: BRENDA BS410694
- thymine-DNA glycosylase (EC 3.2.2.29): 5-chlorouracil-mismatched double-stranded DNA + H2O = 5-chlorouracil + double-stranded DNA with abasic site
   note: natural substrates, generic, nucleotide
   ids: BRENDA BS398683
- 8-oxoguanine DNA glycosylase (EC 3.2.2.B5): DNA containing 8-oxoguanine + H2O = DNA with an abasic site + 8-oxoguanine
   note: natural substrates, generic, nucleotide
   ids: BRENDA BR50898
- DNA-formamidopyrimidine glycosylase (EC 3.2.2.23): DNA containing 2,6-diamino-4-hydroxyformamidopyrimidine residues + H2O = 2,6-diamino-4-hydroxyformamidopyrimidine + DNA
   note: natural substrates, generic, nucleotide
   ids: BRENDA BS370599
- DNA-formamidopyrimidine glycosylase (EC 3.2.2.23): DNA containing 7-hydro-8-oxoguanine + H2O = 7-hydro-8-oxoguanine + DNA
   note: natural substrates, generic, nucleotide
   ids: BRENDA BS370598
- uracil-DNA glycosylase (EC 3.2.2.27): 3,N4-ethenocytosine-mismatched single-stranded DNA + H2O = 3,N4-ethenocytosine + single-stranded DNA with abasic site
   note: natural substrates, generic, nucleotide
   ids: BRENDA BS398664
- thymine-DNA glycosylase (EC 3.2.2.29): 5-bromouracil-mismatched double-stranded DNA + H2O = 5-bromouracil + double-stranded DNA with abasic site
   note: natural substrates, generic, nucleotide
   ids: BRENDA BS398682
- uracil-DNA glycosylase (EC 3.2.2.27): 5-formyluracil-mismatched double-stranded DNA + H2O = 5-formyluracil + double-stranded DNA with abasic site
   note: natural substrates, generic, nucleotide
   ids: BRENDA BS398686
- uracil-DNA glycosylase (EC 3.2.2.27): 5-formyluracil-mismatched single-stranded DNA + H2O = 5-formyluracil + single-stranded DNA with abasic site
   note: natural substrates, generic, nucleotide
   ids: BRENDA BS398687
- uracil-DNA glycosylase (EC 3.2.2.27): 5-hydroxymethyl-uracil-mismatched double-stranded DNA + H2O = 5-hydroxymethyl-uracil + double-stranded DNA with abasic site
   note: natural substrates, generic, nucleotide
   ids: BRENDA BS398688
- uracil-DNA glycosylase (EC 3.2.2.27); thymine-DNA glycosylase (EC 3.2.2.29): 5-hydroxymethyluracil-mismatched double-stranded DNA + H2O = 5-hydroxymethyluracil + double-stranded DNA with abasic site
   note: natural substrates, generic, nucleotide
   ids: BRENDA BS398690
- uracil-DNA glycosylase (EC 3.2.2.27); thymine-DNA glycosylase (EC 3.2.2.29): 5-hydroxyuracil-mismatched double-stranded DNA + H2O = 5-hydroxyuracil + double-stranded DNA with abasic site
   note: natural substrates, generic, nucleotide
   ids: BRENDA BS398693
- uracil-DNA glycosylase (EC 3.2.2.27): 5-hydroxyuracil-mismatched single-stranded DNA + H2O = 5-hydroxyuracil + single-stranded DNA with abasic site
   note: natural substrates, generic, nucleotide
   ids: BRENDA BS398694
- uracil-DNA glycosylase (EC 3.2.2.27); thymine-DNA glycosylase (EC 3.2.2.29): 5-methylcytosine-mismatched double-stranded DNA + H2O = 5-methylcytosine + double-stranded DNA with abasic site
   note: natural substrates, generic, nucleotide
   ids: BRENDA BS398695
- uracil-DNA glycosylase (EC 3.2.2.27): ethenocytosine-mismatched double-stranded DNA + H2O = 3,N4-ethenocytosine + double-stranded DNA with abasic site
   note: natural substrates, generic, nucleotide
   ids: BRENDA BS398872
- uracil-DNA glycosylase (EC 3.2.2.27); double-stranded uracil-DNA glycosylase (EC 3.2.2.28): hypoxanthine-mismatched double-stranded DNA + H2O = hypoxanthine + double-stranded DNA with abasic site
   note: natural substrates, generic, nucleotide
   ids: BRENDA BS398908
- thymine-DNA glycosylase (EC 3.2.2.29): thymine glycol-mismatched double-stranded DNA + H2O = thymine glycol + double-stranded DNA with abasic site
   note: natural substrates, generic, nucleotide
   ids: BRENDA BS399036
- uracil-DNA glycosylase (EC 3.2.2.27); thymine-DNA glycosylase (EC 3.2.2.29): 5-fluorouracil-mismatched double-stranded DNA + H2O = 5-fluorouracil + double-stranded DNA with abasic site
   note: natural substrates, generic, nucleotide
   ids: BRENDA BS398684
- DNA-formamidopyrimidine glycosylase (EC 3.2.2.23): 2,6-diamino-4-hydroxy-5-formamidopyrimidine-DNA + H2O = 2,6-diamino-4-hydroxy-5-formamidopyrimidine + DNA
   note: natural substrates, generic, nucleotide
   ids: BRENDA BS410683
- DNA-formamidopyrimidine glycosylase (EC 3.2.2.23): 2,6-diamino-4-hydroxy-5-formamidopyrimidine:Cyt oligodeoxynucleotide + H2O = 2,6-diamino-4-hydroxy-5-formamidopyrimidine + Cyt oligodeoxynucleotide
   note: natural substrates, generic, nucleotide
   ids: BRENDA BS410684
- DNA-formamidopyrimidine glycosylase (EC 3.2.2.23): 2,6-diamino-4-hydroxy-5-formamidopyrimidine:Cyt-DNA + H2O = 2,6-diamino-4-hydroxy-5-formamidopyrimidine + Cyt-DNA
   note: natural substrates, generic, nucleotide
   ids: BRENDA BS410685
- DNA-formamidopyrimidine glycosylase (EC 3.2.2.23): 8-oxo-7,8-dihydroguanine:Cyt-DNA + H2O = 8-oxo-7,8-dihydroguanine + Cyt-DNA
   note: natural substrates, generic, nucleotide
   ids: BRENDA BS410697
- rRNA N-glycosylase (EC 3.2.2.22): adenosine in rRNA + H2O = deadenylated rRNA + adenine
   note: natural substrates, generic, nucleotide
   ids: BRENDA BS424632
- thymine-DNA glycosylase (EC 3.2.2.29): 5-carboxylcytosine mismatched double-stranded DNA + H2O = 5-carboxylcytosine + double-stranded DNA with abasic site
   note: natural substrates, generic, nucleotide
   ids: BRENDA BS430832
- thymine-DNA glycosylase (EC 3.2.2.29): 5-carboxylcytosine-mismatched double-stranded DNA + H2O = 5-carboxylcytosine + double-stranded DNA with abasic site
   note: natural substrates, generic, nucleotide
   ids: BRENDA BS430833
- thymine-DNA glycosylase (EC 3.2.2.29): 5-formylcytosine-mismatched double-stranded DNA + H2O = 5-formylcytosine + double-stranded DNA with abasic site
   note: natural substrates, generic, nucleotide
   ids: BRENDA BS430834
- DNA-formamidopyrimidine glycosylase (EC 3.2.2.23): DNA containing 8-oxo-2'-deoxyguanosine residues + H2O = DNA + 8-oxo-2'-deoxyguanosine
   note: natural substrates, generic, nucleotide
   ids: BRENDA BS430963
- DNA-deoxyinosine glycosylase (EC 3.2.2.15): hypoxanthine-containing double-stranded DNA + H2O = hypoxanthine + double-stranded DNA
   note: natural substrates, generic, nucleotide
   ids: BRENDA BS431025
- uracil-DNA glycosylase (EC 3.2.2.27): uracil-mismatched DNA + H2O = uracil + DNA with abasic site
   note: natural substrates, generic
   ids: BRENDA BS431236
- double-stranded uracil-DNA glycosylase (EC 3.2.2.28): xanthine-mismatched double-stranded DNA + H2O = xanthine + double-stranded DNA with abasic site
   note: natural substrates, generic, nucleotide
   ids: BRENDA BS431240
- double-stranded uracil-DNA glycosylase (EC 3.2.2.28): xanthine-mismatched single-stranded DNA + H2O = xanthine + single-stranded DNA with abasic site
   note: natural substrates, generic, nucleotide
   ids: BRENDA BS431241
- adenine glycosylase (EC 3.2.2.31): DNA containing an adenine:7,8-dihydro-8-oxoadenine mismatch + H2O = adenine + DNA with apurinic site
   note: natural substrates, generic
   ids: BRENDA BS446244
- adenine glycosylase (EC 3.2.2.31): DNA containing an adenine:7,8-dihydro-8-oxoguanine mispair + H2O = DNA containing an abasic site + adenine
   note: natural substrates, generic, nucleotide
   ids: BRENDA BS442387
- adenine glycosylase (EC 3.2.2.31): DNA containing an adenine:guanine mismatch + H2O = adenine + DNA with apurinic site
   note: natural substrates, generic
   ids: BRENDA BS446247
- thymine-DNA glycosylase (EC 3.2.2.29): 5-hydroxymethyluridine-mismatched double-stranded DNA + H2O = 5-hydroxymethyluridine + double-stranded DNA with abasic site
   note: natural substrates, generic, nucleotide
   ids: BRENDA BS446073
- ADP-ribosyl-[dinitrogen reductase] hydrolase (EC 3.2.2.24): ADP-ribosylated Fe-protein = ADP-D-ribose + Fe-protein
   note: natural substrates
   ids: BRENDA BS446099
- thymine-DNA glycosylase (EC 3.2.2.29): thymine-guanine mismatched double-stranded DNA + H2O = thymine + double-stranded DNA with abasic site
   note: natural substrates, generic, nucleotide
   ids: BRENDA BS446360
- thymine-DNA glycosylase (EC 3.2.2.29): thymine-guanine-mismatched double-stranded DNA + H2O = thymine + double-stranded DNA with abasic site
   note: natural substrates, generic, nucleotide
   ids: BRENDA BS446361
- thymine-DNA glycosylase (EC 3.2.2.29): uridine-mismatched double-stranded DNA + H2O = uridine + double-stranded DNA with abasic site
   note: natural substrates, generic, nucleotide
   ids: BRENDA BS446376
- [protein ADP-ribosylaspartate] hydrolase (EC 3.2.2.B6): protein-Nomega-(ADP-D-ribosyl)-L-glutamate + H2O = ADP-D-ribose + protein-L-glutamate
   note: natural substrates
   ids: BRENDA BR52863
- ribosylpyrimidine nucleosidase (EC 3.2.2.8): N-ribosylpyrimidine + H2O = pyrimidine + D-ribose
   note: natural substrates
   ids: BRENDA BS380680
- DNA-3-methyladenine glycosylase I (EC 3.2.2.20): 3-methyladenine-containing DNA + H2O = 3-methyladenine + deadenylated DNA
   note: natural substrates, nucleotide
   ids: BRENDA BR48204
- DNA-3-methyladenine glycosylase II (EC 3.2.2.21): 7-methyladenine-containing DNA + H2O = 7-methyladenine + deadenylated DNA
   note: natural substrates, nucleotide
   ids: BRENDA BR48205
- deoxyribodipyrimidine endonucleosidase (EC 3.2.2.17): thymidine-dimer-containing DNA + H2O = thymidine-dimer-containing DNA with apyrimidinic site
   note: natural substrates, nucleotide
   ids: BRENDA BR19229
- rRNA N-glycosylase (EC 3.2.2.22): A4324 in 28S rRNA + H2O = deadenylated 28S rRNA + adenine
   note: natural substrates, nucleotide
   ids: BRENDA BR48206